CCNA2 (cyclin A2)
Signalling relations curated in SPIKE. Organism: Homo sapiens.

- Member of: CycA-Cdk2 (complex); CycA (family); CycA-Cdk1 (complex)
- Upstream: E2F6 activates (+) CCNA2 by transcription regulation. CDTYPE:UNKNOWN_TRANSITION
CELLDESIGNER_TYPE: TRANSCRIPTIONGenerated from Curie catalysis cre997 and reaction (re997) [Calzone 2008, PMID 18319725]
- Upstream: E2F4 inhibits (-) CCNA2 by transcription regulation. Generated from Curie catalysis cre1097 and reaction () [Calzone 2008, PMID 18319725]
- Upstream: E2F2 activates (+) CCNA2 by transcription regulation. Generated from Curie catalysis cre1019 and reaction () [Calzone 2008, PMID 18319725]
- Upstream: NF-Y activates (+) CCNA2 by transcription regulation. See also: Blanchard J-M. 2000. 60:1179-1184 [Park 2007, PMID 17289878]
- Upstream: E2F1 activates (+) CCNA2 by transcription regulation. Generated from Curie catalysis cre919 and reaction (re919) [Calzone 2008, PMID 18319725] [Zhang 2001, PMID 11420730]
- Upstream: E2F3 activates (+) CCNA2 by transcription regulation. Generated from Curie catalysis cre1049 and reaction () [Calzone 2008, PMID 18319725]
- Upstream: E2F8 inhibits (-) CCNA2 by transcription regulation. Generated from Curie catalysis cre1165 and reaction () [Calzone 2008, PMID 18319725]
- Upstream: APC/CDC20 inhibits (-) CCNA2 by ubiquitination. Notes by CellDesigner

Degradation during G1 by APC/C(FZR1)
PMID: 15840442
PMID: 15577895
Degradation during M by APC/C(CDC20)
PMID: 15577895
CDTYPE:STATE_TRANSITIONGenerated from Curie catalysis re257_c_s739 and reaction () [Wolthuis 2008, PMID 18471975] [Lukas 2004, PMID 15577895] [Calzone 2008, PMID 18319725]
- Upstream: KAT2B inhibits (-) CCNA2 by mrna stability [Mateo 2009, PMID 19483727]
- Upstream: ZBTB16 regulates (effect not stated) CCNA2 by transcription regulation [Yeyati 1999, PMID 10023668]
- Upstream: ELAVL1 activates (+) CCNA2 by mrna stability [Zhao 2008, PMID 18519672] [Gorospe 2003, PMID 12963828]
- Upstream: APC/C-CDC20 inhibits (-) CCNA2 by ubiquitination [Gutierrez 2006, PMID 16647857] [Di Fiore 2010, PMID 20733051] [Fung 2005, PMID 16123593]
- Upstream: ZBTB16 inhibits (-) CCNA2 by transcription regulation [Costoya 2008, PMID 18246121] [Yeyati 1999, PMID 10023668]
- Interacts with: BRCA1 (IP) [PMID 16713569]; ORC1 (Y2H) [PMID 17145710]; ORC2 (Y2H) [PMID 17145710]; CDK2 (Y2H) [PMID 10477583, 17145710]; CDK1 (Y2H) [PMID 17145710]; CDKN1B (Y2H) [PMID 17145710]; CDT1 (Y2H) [PMID 17145710]; DTNBP1 (Y2H) [PMID 17145710]; TP53 (IP) [PMID 16713569]; TAF1 (IP) [PMID 16713569]; CHAF1A [PMID 16826239]